A KEGG ortholog group

[Pathways]
Rap1 signaling pathway (map04015)
Calcium signaling pathway (map04020)
cAMP signaling pathway (map04024)
Neuroactive ligand-receptor interaction (map04080)
Neuroactive ligand signaling (map04082)
Vascular smooth muscle contraction (map04270)
Parkinson disease (map05012)
Alcoholism (map05034)

[Functional classification]
KEGG Orthology (KO) > Brite Hierarchies > Protein families: signaling and cellular processes > G protein-coupled receptors
G protein-coupled receptors > Rhodopsin family > Base and nucleoside > Adenosine

The ortholog described above: adenosine receptor A2a
KEGG ortholog K04266
Symbol: ADORA2A, ADOR

[Genes in model organisms]
Homo sapiens (human): ADORA2A
Mus musculus (house mouse): Adora2a
Drosophila melanogaster (fruit fly): AdoR
Rattus norvegicus (rat): Adora2a
Danio rerio (zebrafish): LOC141378058, adora2aa, adora2ab

[Cross-references]
GO: 0001609
TC: 9.A.14.3.8

[References]
Le F et al. Characterization and chromosomal localization of the human A2a adenosine receptor gene: ADORA2A. Biochem Biophys Res Commun 223:461-7 (1996) PMID:8670304
